Triiodothyronine
Esox lucius, Comparative Toxicogenomics Database, MeSH D014284

Effects on cell and tissue processes:
- [Wastewater results in increased negative regulation of thyroid hormone generation] which results in decreased secretion of Triiodothyronine, in Blood (PMID 28837883)
